Coenzyme F420 biosynthesis in Nocardia farcinica (strain IFM 10152)

Class: Cofactor biosynthesis

Member: Phosphoenolpyruvate transferase, gene fbiA (NFA_46210), UniProt Q5YQR9, EC 2.7.8.28
  enolpyruvoyl-2-diphospho-5'-guanosine + 7,8-didemethyl-8-hydroxy-5-deazariboflavin = dehydro coenzyme F420-0 + GMP + H(+) [RHEA:27510]
  Cofactors: Mg(2+)
  Evidence for the pathway: by sequence model
Member: Bifunctional F420 biosynthesis protein FbiB, gene fbiB (NFA_46200), UniProt Q5YQS0, EC 6.3.2.31, 6.3.2.34, 1.3.8.17
  oxidized coenzyme F420-0 + GTP + L-glutamate = oxidized coenzyme F420-1 + GDP + phosphate + H(+) [RHEA:30555]
  oxidized coenzyme F420-0 + FMN + H(+) = dehydro coenzyme F420-0 + FMNH2 [RHEA:60360]
  oxidized coenzyme F420-1 + GTP + L-glutamate = oxidized coenzyme F420-2 + GDP + phosphate + H(+) [RHEA:30523]
  Cofactors: Mg(2+), Mn(2+), K(+)
  Evidence for the pathway: by sequence model
Member: Phosphoenolpyruvate guanylyltransferase, gene fbiD (NFA_42070), UniProt Q5YRY5, EC 2.7.7.105
  phosphoenolpyruvate + GTP + H(+) = enolpyruvoyl-2-diphospho-5'-guanosine + diphosphate [RHEA:30519]
  Function: Guanylyltransferase that catalyzes the activation of phosphoenolpyruvate (PEP) as enolpyruvoyl-2-diphospho-5'-guanosine, via the condensation of PEP with GTP. It is involved in the biosynthesis of coenzyme F420, a hydride carrier cofactor.
  Evidence for the pathway: by sequence model
